Ikzf3: innate immunity interactions
Curated in InnateDB. Organism: Mus musculus.

HRAS physically interacts with Ikzf3 (physical interaction). two hybrid, PMID 10369681; gst pull down, PMID 10369681
Stat4 interacts with Ikzf3 (transcriptional regulation; Ikzf3 dna). chromatin immunoprecipitation array, CD4-positive helper T cell, PMID 19710469